# PITPNM1, phosphatidylinositol transfer protein, membrane-associated 1 (Homo sapiens)

Lipid-related gene in the LIPID MAPS Proteome Database (LMP002326). Gene ID 9600. UniProt O00562.

Synonyms: DRES9; NIR2; PITPNM; RDGB; RDGB1; RDGBA; RDGBA1; Rd9
Map Location: 11q13
Summary: PITPNM1 belongs to a family of membrane-associated phosphatidylinositol transfer domain-containing proteins that share homology with the Drosophila retinal degeneration B (rdgB) protein (Ocaka et al., 2005 [PubMed 15627748]).[supplied by OMIM, Mar 2008]
GO function: metal ion binding (IEA)
GO process: transport (IEA)
GO component: intracellular (IEA)
Domains: DDHD; HAD-like domain; LNS2, Lipin/Ned1/Smp2; Phosphatidylinositol transfer protein; START-like domain